Regulator: PTPRG
Type: protein
Organism: Homo sapiens
Identifier: P23470
Protein name: Receptor-type tyrosine-protein phosphatase gamma

Targets:
PTPRG down-regulates the activity of ITGAL (indirect). PMID 25624455
PTPRG down-regulates the activity of ITGB2 (indirect). PMID 25624455
PTPRG down-regulates the activity of PTPRG by binding. PMID 25624455
PTPRG up-regulates the activity of BLNK by dephosphorylation at Tyr84. PMID 25624455
PTPRG up-regulates the activity of DOK2 by dephosphorylation at Tyr139. PMID 25624455
PTPRG up-regulates the activity of EGFR by dephosphorylation at Tyr1172. PMID 25624455
PTPRG up-regulates the activity of ERBB2 by dephosphorylation at Tyr1248. PMID 25624455
PTPRG up-regulates the activity of GRIN2B by dephosphorylation at Tyr1474. PMID 25624455
PTPRG up-regulates the activity of INSR by dephosphorylation at Tyr1189, Tyr1190, Tyr999. PMID 25624455
PTPRG up-regulates the activity of PDGFRA by dephosphorylation at Tyr754, Tyr742. PMID 25624455
PTPRG up-regulates the activity of PRKCD by dephosphorylation at Tyr313. PMID 25624455
PTPRG up-regulates the activity of PTK2 by dephosphorylation at Tyr397, Tyr576. PMID 25624455
PTPRG up-regulates the activity of PXN by dephosphorylation at Tyr118. PMID 25624455
PTPRG up-regulates the activity of STAT1 by dephosphorylation at Tyr701. PMID 25624455
PTPRG up-regulates the activity of STAT2 by dephosphorylation at Tyr690. PMID 25624455
PTPRG up-regulates the activity of STAT3 by dephosphorylation at Tyr705. PMID 25624455
PTPRG up-regulates the activity of STAT5A by dephosphorylation at Tyr694. PMID 25624455
PTPRG up-regulates the activity of ZAP70 by dephosphorylation at Tyr315, Tyr319, Tyr292. PMID 25624455
PTPRG down-regulates the activity of ABL1 by dephosphorylation at Tyr413. PMID 25624455
PTPRG down-regulates the activity of BMX by dephosphorylation at Tyr40. PMID 25624455
PTPRG down-regulates the activity of BTK by dephosphorylation at Tyr223. PMID 25624455
PTPRG down-regulates the activity of CDK2 by dephosphorylation at Tyr15. PMID 25624455
PTPRG down-regulates the activity of CTTN by dephosphorylation at Tyr470. PMID 25624455
PTPRG down-regulates the activity of DAB1 by dephosphorylation at Tyr198. PMID 25624455
PTPRG down-regulates the activity of EGFR by dephosphorylation at Tyr1069. PMID 25624455
PTPRG down-regulates the activity of ITGB1 by dephosphorylation at Tyr783. PMID 25624455
PTPRG down-regulates the activity of JAK2 by dephosphorylation at Tyr1008, Tyr1007. PMID 25624455
PTPRG down-regulates the activity of KDR by dephosphorylation at Tyr1054, Tyr1059. PMID 25624455
PTPRG down-regulates the activity of KIT by dephosphorylation at Tyr703, Tyr730. PMID 25624455
PTPRG down-regulates the activity of LIMK1 by dephosphorylation at Tyr507. PMID 25624455
PTPRG down-regulates the activity of MET by dephosphorylation at Tyr1003. PMID 25624455
PTPRG down-regulates the activity of PDGFRB by dephosphorylation at Tyr716. PMID 25624455
PTPRG down-regulates the activity of PTK2 by dephosphorylation at Tyr577, Tyr861. PMID 25624455
PTPRG down-regulates the activity of SHC1 by dephosphorylation at Tyr350, Tyr349. PMID 25624455
PTPRG down-regulates the activity of SRC by dephosphorylation at Tyr530, Tyr419. PMID 25624455
PTPRG down-regulates the activity of VCL by dephosphorylation at Tyr822. PMID 25624455